# Endosomal SNARE complex TLG2-VTI1-TLG1-SNC2
Organism: Saccharomyces cerevisiae S288C
Complex Portal accession: CPX-5321
Assembly: Heterotetramer

SNARE complex required for the fusion of endosomal vesicles with the trans-Golgi network. Mediates membrane fusion through the spontaneous assembly of four complementary SNARE (soluble N-ethylmaleimide-sensitive factor attachment protein receptors) motifs. SNAREs bind to each other in-trans, that is, with SNAREs anchored in each apposed tethered membrane. The assembly process leads to a tight connection between the fusing membranes and initiates membrane fusion.

Properties: When interacting sets of SNAREs are combined, the SNARE motifs spontaneously associate to form elongated coiled coils of four intertwined, parallel alpha-helices (a SNAREpin), with each helix being provided by a different SNARE motif. The centre of the bundle contains 16 stacked layers of interacting side chains. These layers are largely hydrophobic, except for a central 0 layer that contains three highly conserved glutamine (Q) residues and one highly conserved arginine (R) residue. SNARE motifs are classified into Qa-, Qb-, Qc- and R-SNAREs and the hetero-oligomeric SNARE complexes that drive membrane fusion require that each parallel four-helix bundles is invariant and contains one each of the Qa-, Qb-, Qc- and R-SNAREs.

Gene Ontology: Golgi membrane (GO:0000139); endosome membrane (GO:0010008); SNARE complex (GO:0031201); retrograde transport, endosome to Golgi (GO:0042147); endocytosis (GO:0006897); vesicle fusion with Golgi apparatus (GO:0048280); vesicle fusion (GO:0006906)

Components:
- SNC2 (Synaptobrevin homolog 2, UniProt P33328), 1 copy
- TLG1 (t-SNARE affecting a late Golgi compartment protein 1, UniProt Q03322), 1 copy
- VTI1 (t-SNARE VTI1, UniProt Q04338), 1 copy
- TLG2 (t-SNARE affecting a late Golgi compartment protein 2, UniProt Q08144), 1 copy

Evidence: physical interaction evidence used in manual assertion (ECO:0000353); intact:EBI-25419736
References: PMID 16912714, PMID 11739407, PMID 9427746, PMID 9565594, PMID 20521906, PMID 24119662